MNXR194985: acridone synthase

Reaction: Phenylpropionyl-CoA (MNXM1099755) + 3 malonyl-CoA (MNXM1106093) = 3-Phenylpropionyl chalcone (MNXM1137329) + 3 CO2 (MNXM13) + 4 CoA (MNXM727276)
Not balanced or not checked.
Compounds:
- Phenylpropionyl-CoA (MNXM1099755; sabiorkM:30248)
- malonyl-CoA (MNXM1106093; chebi:57384), C24H33N7O19P3S, charge -5, SMILES CC(C)(COP(=O)([O-])OP(=O)([O-])OC[C@H]1O[C@@H](N2C=NC3=C2N=CN=C3N)[C@H](O)[C@@H]1OP(=O)([O-])[O-])[C@@H](O)C(=O)NCCC(=O)NCCSC(=O)CC(=O)[O-]
- 3-Phenylpropionyl chalcone (MNXM1137329; sabiorkM:31706)
- CO2 (MNXM13; chebi:16526), CO2, charge 0, SMILES O=C=O
- CoA (MNXM727276; chebi:57287), C21H32N7O16P3S, charge -4, SMILES CC(C)(COP(=O)([O-])OP(=O)([O-])OC[C@H]1O[C@@H](N2C=NC3=C2N=CN=C3N)[C@H](O)[C@@H]1OP(=O)([O-])[O-])[C@@H](O)C(=O)NCCC(=O)NCCS
EC numbers: 2.3.1.159 (acridone synthase); 2.3.1.74 (chalcone synthase)

The same reaction in each source database:
- SABIO-RK 15560: 3 Malonyl-CoA + Phenylpropionyl-CoA = 4 Coenzyme A + 3 CO2 + 3-Phenylpropionyl chalcone
